FCER1
Type: complex
Organism: Homo sapiens
Identifier: SIGNOR-C200
Members: MS4A2, FCER1G/FCER1G, FCER1A

Targets:
1. FCER1 (complex) up-regulates SRC_kinase_family (protein family) (indirect). PMID 16470226